Organism: Homo sapiens

Receptors in cell-cell communication lists:
- KLRK1 (NKG2-D type II integral membrane protein): listed by CellChatDB (via LIANA), CellChatDB v2, CellTalkDB, ConnectomeDB2025, connectomeDB2020; MHC-I signalling; cell-cell contact; plasma membrane; secreted ligand; PMID 24223577, 21764762, 29651291, 26041808, 11239445
- HCST+KLRK1: listed by CellChatDB (via LIANA), CellPhoneDB (via LIANA), Cellinker (via LIANA), LIANA consensus
- KLRK1+HCST: listed by CellChatDB v2, CellPhoneDB v5, ICELLNET v2; MHC-I signalling; secreted signaling; Signaling by Killer Cell Lectin Like Receptor K1; ligand-receptor; HLA recognition; PMID 10894171, 24223577, 15771571, 11239445, 10426994

Ligand: ULBP1
Protein name: UL16-binding protein 1